3-methyl-branched fatty acid α-oxidation

Source: MetaCyc pathway diagram

Identifier: PWY66-387

Processes:
1. a 3-methyl-branched 2,3,4-saturated fatty acid + ATP + coenzyme A => AMP + a 3-methyl-branched 2,3,4-saturated fatty acyl-CoA + diphosphate
   catalysed by: FATP-2 [peroxisomal membrane]; LACS 1 [endoplasmic reticulum membrane]
2. O2 + 2-oxoglutarate + a 3-methyl-branched 2,3,4-saturated fatty acyl-CoA => succinate + CO2 + a 2-hydroxy-3-methyl-branched 2,3,4-saturated fatty acyl-CoA
   catalysed by: PhyH [peroxisome]
3. a 2-hydroxy-3-methyl-branched 2,3,4-saturated fatty acyl-CoA => formyl-CoA + a 2-methyl branched 2,3,4-saturated fatty aldehyde
   catalysed by: 2-HPCL
4. NAD+ + a 2-methyl branched 2,3,4-saturated fatty aldehyde + H2O => 2 H+ + a 2-methyl branched 2,3,4-saturated fatty acid + NADH
   catalysed by: fatty aldehyde dehydrogenase [peroxisomal membrane]
5. a 2-methyl branched 2,3,4-saturated fatty acid + coenzyme A + ATP => diphosphate + a 2-methyl branched 2,3,4-saturated fatty acyl-CoA + AMP
   catalysed by: FATP-2 [peroxisomal membrane]
6. formyl-CoA + H2O => coenzyme A + H+ + formate
